BirA regulon
Bacillus clausii KSM-K16, RegPrecise 3

Biological process: Biotin biosynthesis
Effector: Biotin
Regulator family: BirA
Regulator locus tag: ABC2068
Regulog: BirA - Bacillales
Regulator type: Transcription factor
Regulation mode: repressor
Size: 3 genes in 2 operons
Method: comparative genomics reconstruction; positions are relative to the first gene's start codon

Regulated operons:
- yhfT-yhfS. Site: ATGTAAAC-(15)-GTTGACAA at -87 (score 8.5). Genes: yhfT (ABC0344): Long-chain-fatty-acid--CoA ligase (EC 6.2.1.3); yhfS (ABC0345): Acetyl-CoA acetyltransferase (EC 2.3.1.9).
- bioY2. Site: TTGTTAAC-(15)-GTTGACAA at -82 (score 8.7). Genes: bioY2 (ABC2607): Substrate-specific component BioY of biotin ECF transporter.
